Increased intracelluar Iron accumulation leads to Increase, Oxidative Stress
Key event relationship 3313, AOP-Wiki
Upstream event: Increased intracelluar Iron accumulation
Downstream event: Increase, Oxidative Stress

Part of:
- Excessive iron accumulation leading to neurological disorders (AOP 501)